Endosulfan
Leptopilina boulardi, Comparative Toxicogenomics Database, MeSH D004726

Effects on cell and tissue processes:
- Endosulfan results in decreased entry into host, in Genitalia, Female (PMID 30417536)
- Endosulfan results in increased negative regulation of oviposition, in Genitalia, Female (PMID 30417536)
